# BAK1
Organism: Homo sapiens

Complexes listed under this subunit:
- BNIP5, BAK1 [PDB; PDB:8igc]
- BCL2A1, BAK1 [PDB; PDB:3i1h]
- BAK1 x12, PXT1 x12 [PDB; PDB:8gsv]
- BCL2L11 x2, BAK1 x2 [PDB; PDB:5vww, PDB:5vwx, PDB:5vwv, PDB:5vx0, PDB:5vwy, PDB:5vwz]
- tBID-BAK1 complex: BID x2, BAK1 x2 [Compleat, PDB; PMID 12667443; PDB:7m5a, PDB:7m5b, PDB:2m5b]
- MCL1-BAK1 complex: MCL1, BAK1 [CORUM, Compleat, PDB, hu.MAP2; PMID 15077116; PDB:8y1z, PDB:8y1y]
- BAK1 oligomer: BAK1 x2 [ComplexPortal, PDB; PMID 14634621, 14755292, 32929280; PDB:9cpn, PDB:6odh, PDB:6uxn, PDB:6uxm, PDB:8czg, PDB:5fmi, PDB:2IMS, PDB:9cpf]